Deleted entry
EC 1.1.1.182
Class: Oxidoreductases > Acting on the CH-OH group of donors > With NAD+ or NADP+ as acceptor

Comment:
Deleted entry: fenchol dehydrogenase. Now included with EC 1.1.1.198 (+)-borneol dehydrogenase, EC 1.1.1.227 (-)-borneol dehydrogenase and EC 1.1.1.228 (+)-sabinol dehydrogenase

History:
EC 1.1.1.182 created 1983, deleted 1990
